PIP4K2A (Homo sapiens): relations recorded in PhosphoSitePlus

PIP4K2A has its phosphorylation controlled by CSNK2A1 [PMID 10508590]; PRKD1 [PMID 16563698].